Reaction: L-leucine (MNXM1106761) [side 1] + L-asparagine (MNXM1107821) [side 2] + Na(+) (MNXM27) [side 1] = L-leucine (MNXM1106761) [side 2] + L-asparagine (MNXM1107821) [side 1] + Na(+) (MNXM27) [side 2]
Mass and charge balanced. Transport between compartments.
Compounds:
- L-leucine (MNXM1106761; chebi:57427), C6H13NO2, charge 0, SMILES CC(C)C[C@H]([NH3+])C(=O)[O-]
- L-asparagine (MNXM1107821; chebi:58048), C4H8N2O3, charge 0, SMILES NC(=O)C[C@H]([NH3+])C(=O)[O-]
- Na(+) (MNXM27; chebi:29101), Na, charge 1, SMILES [Na+]

The same reaction in each source database:
- BiGG: L-Leucine [cytosol] + Sodium [cytosol] + L-Asparagine [extracellular] = L-Asparagine [cytosol] + L-Leucine [extracellular] + Sodium [extracellular]
- VMH: Sodium [extracellular] + L-asparagine [cytosol] + L-leucine [extracellular] => Sodium [cytosol] + L-asparagine [extracellular] + L-leucine [cytosol]

Names: Y+LAT2 Utilized transport

Source identifiers: BiGG r1817, VMH r1817
MetaNetX MNXR105739
